# clorobiocin biosynthesis protein CloN1
KEGG ortholog K17626
Symbol: cloN1

Reactions catalysed
Pyrrole-2-carbonyl-[pcp] + Peptidyl-carrier protein <=> Pyrrole-2-carbonyl-[pcp] + Peptidyl-carrier protein (R06748)

Pathways
Novobiocin biosynthesis (map00401)
Biosynthesis of secondary metabolites (map01110)

References
Pojer F et al. Molecular cloning and sequence analysis of the clorobiocin biosynthetic gene cluster: new insights into the biosynthesis of aminocoumarin antibiotics. Microbiology 148:3901-11 (2002) doi:10.1099/00221287-148-12-3901
Anderle C et al. Biosynthesis of clorobiocin: investigation of the transfer and methylation of the pyrrolyl-2-carboxyl moiety. Arch Microbiol 187:227-37 (2007) doi:10.1007/s00203-006-0190-9
